NAXE (apolipoprotein A-I binding protein)
Signalling relations curated in SPIKE. Organism: Homo sapiens.

- Interacts with: H2AX (IP) [PMID 20000738]